RBPJ (recombination signal binding protein for immunoglobulin kappa J region)
Homo sapiens, TRRUST v2

Content: regulatory links found by sentence-based text mining and checked by hand

Activated targets (1):
- IL6 (interleukin 6): PMID 10329846, 9516466

Repressed targets (1):
- PTEN (phosphatase and tensin homolog): PMID 17245125

Targets, direction not stated (2):
- CR2 (complement C3d receptor 2): PMID 19487031
- NFKB1 (nuclear factor kappa B subunit 1): PMID 14570916
